An enzyme

## Reaction
- (-)-trans-carveol + NADP+ = (-)-carvone + NADPH + H+

## Reactions in KEGG
- (-)-trans-Carveol + NADP+ <=> (-)-Carvone + NADPH + H+ (R03114)

## Substrates
- (-)-trans-carveol; NADP+

## Products
- (-)-carvone; NADPH; H+

## Pathways
- Monoterpenoid biosynthesis (map00902)
- Limonene and pinene degradation (map00903)
- Microbial metabolism in diverse environments (map01120)

Name of this enzyme: carveol dehydrogenase
EC 1.1.1.243
Class: Oxidoreductases > Acting on the CH-OH group of donors > With NAD+ or NADP+ as acceptor
Systematic name: (-)-trans-carveol:NADP+ oxidoreductase
Also called: (-)-trans-carveol dehydrogenase

## Orthologs
- (-)-trans-carveol dehydrogenase (K14730)
- limonene hydroxylase (K14732)

## History
- EC 1.1.1.243 created 1992

## References
- Gershenzon J et al. Biochemical and Histochemical Localization of Monoterpene Biosynthesis in the Glandular Trichomes of Spearmint (Mentha spicata). Plant Physiol 89:1351-1357 (1989) PMID:16666709
